Effective communication between cells is central to development, tissue and organism homeostasis, and host defense
The JAK-STAT Pathway: Impact on Human Disease and Therapeutic Intervention. John J. O’Shea, et al. Annu Rev Med. ;66:311-328. PMC5634336, F1

Effective communication between cells is central to development, tissue and organism homeostasis, and host defense. Evolution has provided a number of elegant solutions to this problem, but among these the Jak/STAT pathway is one of the architecturally simplest paradigms, allowing remarkable direct communication from transmembrane receptors to the nucleus (). Pioneering work on the control of gene expression by interferons led to the discovery of this pathway; however, it is now recognized that a wide variety of cytokines, colony stimulating factors and hormones employ this mode of signal transduction ().

Candidate Homo sapiens genes, from OCR of the figure and alias matching: JAK1, STAT5A, STAT6, STAT2, STAT1, STAT3, STAT5B, JAK2, TYK2, JAK3, STAT4
